PAFAH2 (Homo sapiens): relations recorded in KEGG
The pairs below are inferred automatically from reactions and complexes. Any citations are for those, not for the pair itself.

PAFAH2 catalyses a step that follows the step catalysed by ACAA1; ACHE; ACOT12; ACOT4; ACYP2; AMDHD2; ASPA; AWAT2; BCHE; CHAT; CPT1A; CPT1B; CPT1C; CPT2; DLAT; ELOVL6; GCAT; GNPAT; GNPNAT1; LPCAT3; LPGAT1; MBOAT1; MBOAT7; SOAT1; TAFAZZIN.
PAFAH2 catalyses a step that precedes the step catalysed by AACS [PMID 7669037, 8028668, 8955149, 10843999, 12623130]; AASDHPPT; ACAA1; ACOT12; AWAT2; CHAT; CPT1A; CPT1B; CPT1C; CPT2; DLAT; ELOVL6; GCAT; GNPNAT1; SOAT1.